3'-dehydrocarminate (cpd48300) in ModelSEED biochemistry

formula C22H17O13, charge -1, mass 489.368; SMILES Cc1c(C(=O)[O-])c(O)cc2c1C(=O)c1c(O)c([C@@H]3O[C@H](CO)[C@@H](O)C(=O)[C@H]3O)c(O)c(O)c1C2=O; InChIKey DZLXWZXWMQZUAN-NDYUPKPWSA-M

Synonyms: 3'-dehydrocarminic acid; 3'-ketocarminate; 3'-ketocarminic acid; 3'-oxocarminate; 3'-oxocarminic acid

MetaCyc CPD-25751

Formed in:
- O2 + carminate => H2O2 + 3'-dehydrocarminate (rxn59998)
Consumed in:
- 3'-dehydrocarminate <=> H+ + kermesate + (2R,3R)-3,5-dihydroxy-2-(hydroxymethyl)-2,3-dihydropyran-4-one (rxn59843)